EC 3.4.24.B35: Vipera ammodytes ammodytes metalloproteinase VaH4 (BRENDA)
Reaction: Cleavage of Glu422-/-Leu423 and Glu520-/-Phe521 bond of alpha-chain of human fibrinogen. Fibrinogen beta-chain is hydrolysed only partially at Lys22-/-Arg23 and Pro28-Leu29. In insulin B-chain the enzyme preferentially cleaves Tyr16-/-Leu17, followed by Gln4-/-His5 and His10-/-Leu11
Class: Hydrolases > Acting on peptide bonds (peptidases) > Metalloendopeptidases
Synonyms: hemorrhagin VaH4

Protein:
- V5TBK6; Vipera ammodytes ammodytes [Leonardi 2013]

Reaction and mechanism:
- Cleavage of Glu422-/-Leu423 and Glu520-/-Phe521 bond of alpha-chain of human fibrinogen. Fibrinogen beta-chain is hydrolysed only partially at Lys22-/-Arg23 and Pro28-Leu29. In insulin B-chain the enzyme preferentially cleaves Tyr16-/-Leu17, followed by Gln4-/-His5 and His10-/-Leu11 (fibrinogen gamma-chain and fibrin are not hydrolyzed); Vipera ammodytes ammodytes [Leonardi 2013]

Substrates and products:
- no hydrolysis of human fibrinogen gamma-chain. No hydrolysis of fibrin. Hemorrhagic activity of the enzyme is ascribed to its hydrolysis of components of the extracellular matrix, particularly fibronectin and nidogen, and of some blood coagulation proteins, in particular the alpha-chain of fibrinogen; Vipera ammodytes ammodytes [Leonardi 2013]
- bovine factor X + H2O -> ? (the major products of proteolysis of factor X by the enzyme are in the mass range from 33 to 45 kDa. Their N-terminal residues correspond to cleavage at residues 17, 20 and 22 upstream of the N-terminus of the heavy chain FXa); Vipera ammodytes ammodytes [Leonardi 2013]
- bovine fibronectin + H2O -> ? (degraded intensively); Vipera ammodytes ammodytes [Leonardi 2013]
- bovine prothrombin + H2O -> ? (the enzyme does not activate prothrombin in vitro. After 1 h of incubation a weak band at 70 kDa is observed, which is not further hydrolysed if incubation is extended to 24 h. The enzyme cleaves prothrombin at Ser157-/-Gly158, releasing fragment 1 of activation peptide and prethrombin 1); Vipera ammodytes ammodytes [Leonardi 2013]
- human collagen IV + H2O -> ? (degraded slightly); Vipera ammodytes ammodytes [Leonardi 2013]
- human fibrinogen alpha-chain + H2O -> ? (powerful alpha-fibrinogenase, hydrolysis at Glu422-/-Leu423 and Glu520-/-Phe521); Vipera ammodytes ammodytes [Leonardi 2013]
- human fibrinogen beta-chain + H2O -> ? (hydrolysed only partially at Lys22-/-Arg23 and Pro28-Leu29); Vipera ammodytes ammodytes [Leonardi 2013]
- Insulin B-chain + H2O -> ? (the enzyme cleaves Tyr16-Leu17 preferentially, followed by Gln4-His5 and His10-Leu11); Vipera ammodytes ammodytes [Leonardi 2013]
- murine laminin + H2O -> ? (degraded slightly); Vipera ammodytes ammodytes [Leonardi 2013]
- Nidogen + H2O -> ? (two cleavage positions: Ser322-/-Phe323 and Tyr352-/-Asn353); Vipera ammodytes ammodytes [Leonardi 2013]

Metals and ions:
- Ca2+ (the proteolytic activity of the enzyme depends on Zn2+ and Ca2+ ions); Vipera ammodytes ammodytes [Leonardi 2013]
- Zn2+ (the proteolytic activity of the enzyme depends on Zn2+ and Ca2+ ions); Vipera ammodytes ammodytes [Leonardi 2013]

Activators (+):
- glycosaminoglycan (proteolytic activity of the enzyme depends on the presence of glycosaminoglycans); Vipera ammodytes ammodytes [Leonardi 2013]

Source tissue:
- venom; Vipera ammodytes ammodytes [Leonardi 2013]

Post-translational modification:
- glycoprotein (N-deglycosylation reduces the mass of each monomer by 8.7 kDa); Vipera ammodytes ammodytes [Leonardi 2013]

Subunits:
- heterodimer (1 * 65000 (VaH4-A) + 1 * 65000 (VaH4-B), covalent dimer of two homologous subunits, VaH4-A and VaH4-B. Cys132 is involved in the inter-subunit disulfide bond); Vipera ammodytes ammodytes [Leonardi 2013]

Molecular weight:
- 110200 Da (MALDI/TOF mass spectrometry); Vipera ammodytes ammodytes [Leonardi 2013]
- 130000 Da (SDS-PAGE under non-reducing conditions); Vipera ammodytes ammodytes [Leonardi 2013]
- 65000 Da (1 * 65000 (VaH4-A) + 1 * 65000 (VaH4-B), covalent dimer of two homologous subunits, VaH4-A and VaH4-B. Cys132 is involved in the inter-subunit disulfide bond); Vipera ammodytes ammodytes [Leonardi 2013]

pI:
- 5.5-7.5 (appears in numerous isoforms with pIs spanning from 5.5 to 7.5, isoelectric focussing); Vipera ammodytes ammodytes [Leonardi 2013]

Thermal stability:
- 58 °C (stable between pH 5 and 8. Its stability over this pH range decreases substantially in the presence of imidazole and glycine, and in the absence of Ca2+ and Zn2+ ions. Addition to the buffer of glycosaminoglycans, chondroitin sulfate, dermatan sulfate or hyaluronic acid, at nanomolar concentrations, increases the stability of the enzyme); Vipera ammodytes ammodytes [Leonardi 2013]

Stability:
- stability of the enzyme depends on Zn2+ and Ca2+ ions and on the presence of glycosaminoglycans; Vipera ammodytes ammodytes [Leonardi 2013]

Application:
- medicine (the enzyme displays a cytotoxic effect on cancer cells in culture, which makes it interesting for further medically-oriented studies); Vipera ammodytes ammodytes [Leonardi 2013]

Names used:
- hemorrhagin VaH4; Vipera ammodytes ammodytes [Leonardi 2013]

References:
[Leonardi 2013] Leonardi, A.; Sajevic, T.; Kovacic, L.; Pungercar, J.; Lang Balija, M.; Halassy, B.; Trampus Bakija, A.; Krizaj, I. Hemorrhagin VaH4, a covalent heterodimeric P-III metalloproteinase from Vipera ammodytes ammodytes with a potential antitumour activity (2013), Toxicon, 77, 141-155.